A logical model

Compartments: extracellular; cytosol

Species
- trastuzumab [extracellular]: symbol S_8; fixed. Drug trastuzumab
- pertuzumab [extracellular]: symbol S_13; fixed. Drug pertuzumab
- stimulus [extracellular]: symbol S_15; fixed. Stimulatory node for the models from the paper [1].
- erlotinib [extracellular]: symbol S_24; fixed. Drug erlotinib
- TSC2 [cytosol]: symbol S_1; initial 0; levels 0-1
- GSK3a_b [cytosol]: symbol S_2; initial 0; levels 0-1. Glycogen synthase kinase-3 beta UniProt ID: P49841 Glycogen synthase kinase-3 alpha UniProt ID: P49840
- ERBB1 [cytosol]: symbol S_3; initial 0; levels 0-1. Epidermal growth factor receptor
- AKT [cytosol]: symbol S_4; initial 0; levels 0-1. v-akt murine thymoma viral oncogene homolog 1 [Homo sap
- Nfkb [cytosol]: symbol S_5; initial 0; levels 0-1. nuclear factor of kappa light polypeptide gene enhancer in B-cells 1 & RELA
- p53 [cytosol]: symbol S_6; initial 0; levels 0-1. TP53 = tumor protein p53 UniProt ID: P04637 Gene Name: TP53 Gene ID: 7157
- RB [cytosol]: symbol S_7; initial 0; levels 0-1. Retinoblastoma 1 UniProt ID: P06400 Gene Name: RB1 Gene ID: 5925
- RPS6 [cytosol]: symbol S_9; initial 0; levels 0-1. 40S ribosomal protein S6 UniProt ID: P62753 Gene Name: RPS6 Gene ID: 6194
- cRAF [cytosol]: symbol S_10; initial 0; levels 0-1. RAF proto-oncogene serine/threonine-protein kinase aka proto-oncogene c-RAF UniProt ID: P04049
- PTEN [cytosol]: symbol S_11; initial 0; levels 0-1. PTEN = phosphatase and tensin homolog UniProt ID: P60484 Gene Name: PTEN Gene ID: 5
- cJUN [cytosol]: symbol S_12; initial 0; levels 0-1. v-jun sarcoma virus 17 oncogene homolog UniProt ID: P05412 Gene Name: JUN Gene ID: 3725
- ERBB2 [cytosol]: symbol S_14; initial 0; levels 0-1. v-erb-b2 erythroblastic leukemia viral oncogene homolog 2, neuro/glioblastoma derived oncogene homolog (avian)
- FoxO1_3a [cytosol]: symbol S_16; initial 0; levels 0-1. FoxO1 mutant 3a UniProt ID: Q12778 Gene Name: FoxO1 Gene ID: 2308
- CyclinD1 [cytosol]: symbol S_17; initial 0; levels 0-1
- PRAS [cytosol]: symbol S_18; initial 0; levels 0-1. Proline-rich AKT1 substrate 1 UniProt ID: Q96B36
- CyclinB1 [cytosol]: symbol S_19; initial 0; levels 0-1. G2/mitotic-specific cyclin-B1 UniProt ID: P14635
- ERK1_2 [cytosol]: symbol S_20; initial 0; levels 0-1. Mitogen-activated protein kinase 3 (ERK1) UniProt ID: P27361 Gene Name: MAPK1 Gene ID: 55
- ERBB3 [cytosol]: symbol S_21; initial 0; levels 0-1. v-erb-b2 erythroblastic leukemia viral oncogene homolog 3 (avian) Receptor tyrosine-protein kinase erbB-3
- p70S6K [cytosol]: symbol S_22; initial 0; levels 0-1. Ribosomal protein S6 kinase, 70kDa, polypeptide 1 UniProt ID: P23443
- BAX [cytosol]: symbol S_23; initial 0; levels 0-1. BAX represents BAX (or BAK) activation by insertion into the outer membrane of mitochondria and oligomerization [1]. BCL2-associated X protein [
- p38 [cytosol]: symbol S_25; initial 0; levels 0-1. MAPK11 = mitogen-activated protein kinase 11 UniProt ID: Q15759 Gene Name: MAPK11

Logical rules
- TSC2 [cytosol]: level 1 if S_1 = 1 and not (S_4 = 1 or S_2 = 1 or S_20 = 1); otherwise 0
   inputs: TSC2 [cytosol] (activates), ERK1_2 [cytosol] (inhibits), AKT [cytosol] (inhibits), GSK3a_b [cytosol] (inhibits)
   TSC2 positively regulates itself [1]. GSK3a_b inhibits TSC2 [1, 2]. AKT inhibits TSC2 [1, 2, 3]. ERK1_2 inhibits TSC2 [1, 4]
- GSK3a_b [cytosol]: level 1 if S_17 = 1 or S_2 = 1 or S_6 = 1; otherwise 0
   inputs: GSK3a_b [cytosol] (activates), CyclinD1 [cytosol] (activates), p53 [cytosol] (activates)
   GSK3a_b self-regulates [1]. CyclinD1 activates GSK3a_b [1]. p53 activates G
- ERBB1 [cytosol]: level 1 if S_3 = 1 and not (S_24 = 1 or S_13 = 1) or S_15 = 1 and not (S_24 = 1 or S_13 = 1); otherwise 0
   inputs: erlotinib [extracellular] (inhibits), ERBB1 [cytosol] (activates), pertuzumab [extracellular] (inhibits), stimulus [extracellular] (activates)
   ERBB1 positively regulates itself [1]. Stimulus activates ERBB1 [1]. Erlotinib inhibits ERBB1 [1, 2]. Pertuzumab inhibits ERBB1 [1, 3, 4].
- AKT [cytosol]: level 1 if S_21 = 1 and not (S_11 = 1) or S_4 = 1 and not (S_11 = 1) or S_14 = 1 and not (S_11 = 1) or S_3 = 1 and not (S_11 = 1); otherwise 0
   inputs: AKT [cytosol] (activates), PTEN [cytosol] (inhibits), ERBB3 [cytosol] (activates), ERBB2 [cytosol] (activates), ERBB1 [cytosol] (activates)
   AKT activates AKT [1]. ERBB1 activates AKT [1, 2, 3]. ERBB2 activates AKT [1, 4, 5, 6, 7]. ERBB3 activates AKT [1, 6, 7, 8, 9]. PTEN inhibits AKT [1, 10].
- Nfkb [cytosol]: level 1 if S_5 = 1; otherwise 0
   inputs: Nfkb [cytosol] (activates)
   Nfkb positively regulates itself [1].
- p53 [cytosol]: level 1 if S_11 = 1 or S_6 = 1 or S_25 = 1 or S_15 = 1 or S_7 = 1 or S_19 = 1; otherwise 0
   inputs: CyclinB1 [cytosol] (activates), p53 [cytosol] (activates), p38 [cytosol] (activates), PTEN [cytosol] (activates), RB [cytosol] (activates), stimulus [extracellular] (activates)
   CyclinB1 activates p53 [1, 2]. p38activates p53 [1, 3]. p53 activates itself [1]. PTEN activates p53 [1, 4]. RB activates p53 [1, 5]. Stimulus activates p53 [1].
- RB [cytosol]: level 1 if S_7 = 1 and not (S_17 = 1) or S_5 = 1 and not (S_17 = 1); otherwise 0
   inputs: CyclinD1 [cytosol] (inhibits), Nfkb [cytosol] (activates), RB [cytosol] (activates)
   RB activates itself [1]. Nfkb activates Rb [1]. CyclinD1 inhibits Rb [1, 2]
- RPS6 [cytosol]: level 1 if S_22 = 1 or S_9 = 1; otherwise 0
   inputs: RPS6 [cytosol] (activates), p70S6K [cytosol] (activates)
   RPS6 activates itself [1]. p70s6k activates RPS6 [1, 2].
- cRAF [cytosol]: level 1 if S_14 = 1 and not (S_20 = 1) or S_3 = 1 and not (S_20 = 1) or S_10 = 1 and not (S_20 = 1); otherwise 0
   inputs: ERK1_2 [cytosol] (inhibits), cRAF [cytosol] (activates), ERBB2 [cytosol] (activates), ERBB1 [cytosol] (activates)
   cRAF activates itself [1]. ERBB1 activates cRAF [1, 3, 4]. ERBB2 activates cRAF [1, 3, 4, 5]. ERK1_2 inhibits cRAF [1, 2].
- PTEN [cytosol]: level 1 if S_11 = 1 and not (S_2 = 1); otherwise 0
   inputs: GSK3a_b [cytosol] (inhibits), PTEN [cytosol] (activates)
   PTEN positively regulates itself [1]. GSK3a_b inhibits PTEN [1, 2].
- cJUN [cytosol]: level 1 if S_12 = 1 and not (S_2 = 1); otherwise 0
   inputs: cJUN [cytosol] (activates), GSK3a_b [cytosol] (inhibits)
   cJUN activates itself [1]. GSK3a_b inhibits cJUN [1, 2]
- ERBB2 [cytosol]: level 1 if S_14 = 1 and not (S_13 = 1 or S_24 = 1 or S_8 = 1) or S_15 = 1 and not (S_13 = 1 or S_24 = 1 or S_8 = 1); otherwise 0
   inputs: trastuzumab [extracellular] (inhibits), ERBB2 [cytosol] (activates), erlotinib [extracellular] (inhibits), pertuzumab [extracellular] (inhibits), stimulus [extracellular] (activates)
   ERBB2 positively regulates itself [1]. Stimulus positively regulates ERBB2 [1]. Erlotinib inhibits ERBB2 [1, 2, 3]. Pertuzumab inhibits ERBB2 [1, 4]. Trastuzumab inhibits ERBB2 [1, 4].
- FoxO1_3a [cytosol]: level 1 if S_16 = 1 and not (S_4 = 1); otherwise 0
   inputs: AKT [cytosol] (inhibits), FoxO1_3a [cytosol] (activates)
   FoxO1_3a self-regulates [1]. AKT inhibits FoxO1_3a [1, 2, 3].
- CyclinD1 [cytosol]: level 1 if S_20 = 1 and not (S_2 = 1) or S_9 = 1 and not (S_2 = 1) or S_17 = 1 and not (S_2 = 1) or S_4 = 1 and not (S_2 = 1); otherwise 0
   inputs: ERK1_2 [cytosol] (activates), RPS6 [cytosol] (activates), GSK3a_b [cytosol] (inhibits), AKT [cytosol] (activates), CyclinD1 [cytosol] (activates)
   AKT activates CyclinD1 [1, 2, 3]. ERK1_2 activates CyclinD1 [1, 4]. Cyclin D self-regulates [1]. GSKa_b activates CyclinD1 [1, 3]. RPS6 activates CyclinD1 [1]
- PRAS [cytosol]: level 1 if S_18 = 1 and not (S_4 = 1); otherwise 0
   inputs: AKT [cytosol] (inhibits), PRAS [cytosol] (activates)
   PRAS positively regulates itself [1]. AKT inhibits PRAS [1, 2]
- CyclinB1 [cytosol]: level 1 if S_3 = 1 and not (S_6 = 1) or S_21 = 1 and not (S_6 = 1) or S_19 = 1 and not (S_6 = 1); otherwise 0
   inputs: CyclinB1 [cytosol] (activates), p53 [cytosol] (inhibits), ERBB3 [cytosol] (activates), ERBB1 [cytosol] (activates)
   CyclinB1 activates itself [1]. ERBB1 positively regulates CyclinB1 [1]. ERBB3 positively regulates CyclinB1 [1]. p53 inhibits CyclinB1 [1, 2].
- ERK1_2 [cytosol]: level 1 if S_20 = 1 or S_10 = 1; otherwise 0
   inputs: ERK1_2 [cytosol] (activates), cRAF [cytosol] (activates)
   ERK1_2 positively regulates itself [1]. cRAF positively regulates ERK1_2 [1, 2, 3].
- ERBB3 [cytosol]: level 1 if S_21 = 1 and not (S_24 = 1 or S_11 = 1 or S_13 = 1) or S_15 = 1 and not (S_24 = 1 or S_11 = 1 or S_13 = 1) or S_9 = 1 and not (S_24 = 1 or S_11 = 1 or S_13 = 1); otherwise 0
   inputs: RPS6 [cytosol] (activates), ERBB3 [cytosol] (activates), PTEN [cytosol] (inhibits), erlotinib [extracellular] (inhibits), stimulus [extracellular] (activates), pertuzumab [extracellular] (inhibits)
   ERBB3 positively regulates itself [1]. Stimulus positively regulates ERBB3 [1]. RPS6 positively regulates ERBB3 [1]. Erlotinib inhibits ERBB3 [1, 2, 3]. Pertuzumab inhibits ERBB3 [1, 4]. PTEN inhibits ERBB3 [1].
- p70S6K [cytosol]: level 1 if S_22 = 1 and not (S_18 = 1 or S_1 = 1 or S_5 = 1) or S_20 = 1 and not (S_18 = 1 or S_1 = 1 or S_5 = 1); otherwise 0
   inputs: TSC2 [cytosol] (inhibits), ERK1_2 [cytosol] (activates), p70S6K [cytosol] (activates), Nfkb [cytosol] (inhibits), PRAS [cytosol] (inhibits)
   ERK1_2 activates p70s6k [1, 2]. p70s6k activates itself [1]. Nfkb inhibits p70s6k [1]. PRAS inhibits p70s6k [1, 3, 4]. TSC2 inhibits p70s6k [1, 5].
- BAX [cytosol]: level 1 if S_23 = 1; otherwise 0
   inputs: BAX [cytosol] (activates)
   BAX activates itself [1].
- p38 [cytosol]: level 1 if S_25 = 1 or S_4 = 1; otherwise 0
   inputs: AKT [cytosol] (activates), p38 [cytosol] (activates)
   p38 positively regulates itself [1]. AKT positively regulates p38 [1, 2].

This is BT474 Breast Cell Line Long-term ErbB Network (SBML model, repository KevinJChen/cellcollective).

Publication: PMID 24970389

Background Despite promising progress in targeted breast cancer therapy, drug resistance remains challenging. The monoclonal antibody drugs trastuzumab and pertuzumab as well as the small molecule inhibitor erlotinib were designed to prevent ErbB-2 and ErbB-1 receptor induced deregulated protein signalling, contributing to tumour progression. The oncogenic potential of ErbB receptors unfolds in case of overexpression or mutations. Dimerisation with other receptors allows to bypass pathway blockades. Our intention is to reconstruct the ErbB network to reveal resistance mechanisms. We used longitudinal proteomic data of ErbB receptors and downstream targets in the ErbB-2 amplified breast cancer cell lines BT474, SKBR3 and HCC1954 treated with erlotinib, trastuzumab or pertuzumab, alone or combined, up to 60 minutes and 30 hours, respectively. In a Boolean modelling approach, signalling networks were reconstructed based on these data in a cell line and time course specific manner, including prior literature knowledge. Finally, we simulated network response to inhibitor combinations to detect signalling nodes reflecting growth inhibition. Results The networks pointed to cell line specific activation patterns of the MAPK and PI3K pathway. In BT474, the PI3K signal route was favoured, while in SKBR3, novel edges highlighted MAPK signalling. In HCC1954, the inferred edges stimulated both pathways. For example, we uncovered feedback loops amplifying PI3K signalling, in line with the known trastuzumab resistance of this cell line. In the perturbation simulations on the short-term networks, we analysed ERK1/2, AKT and p70S6K. The results indicated a pathway specific drug response, driven by the type of growth factor stimulus. HCC1954 revealed an edgetic type of PIK3CA-mutation, contributing to trastuzumab inefficacy. Drug impact on the AKT and ERK1/2 signalling axes is mirrored by effects on RB and RPS6, relating to phenotypic events like cell growth or proliferation. Therefore, we additionally analysed RB and RPS6 in the long-term networks. Conclusions We derived protein interaction models for three breast cancer cell lines. Changes compared to the common reference network hint towards individual characteristics and potential drug resistance mechanisms. Simulation of perturbations were consistent with the experimental data, confirming our combined reverse and forward engineering approach as valuable for drug discovery and personalised medicine.